Reaction: reduced [NADPH--hemoprotein reductase] (MNXM1090405) + O2 (MNXM735438) + (+)-piperitol (MNXM7909) = oxidized [NADPH--hemoprotein reductase] (MNXM1090406) + (+)-sesamin (MNXM725948) + 2 H2O (WATER)
Not balanced or not checked.
Compounds:
- reduced [NADPH--hemoprotein reductase] (MNXM1090405; rheaG:11964)
- O2 (MNXM735438; chebi:15379), O2, charge 0, SMILES O=O
- (+)-piperitol (MNXM7909; chebi:141003), C20H20O6, charge 0, SMILES COC1=C(O)C=CC([C@H]2OC[C@H]3[C@@H]2CO[C@@H]3C2=CC3=C(C=C2)OCO3)=C1
- oxidized [NADPH--hemoprotein reductase] (MNXM1090406; rheaG:11965)
- (+)-sesamin (MNXM725948; chebi:66470), C20H18O6, charge 0, SMILES C1=CC2=C(C=C1[C@H]1OC[C@H]3[C@@H]1CO[C@@H]3C1=CC3=C(C=C1)OCO3)OCO2
- H2O (WATER; mnx:WATER), H2O, charge 0, SMILES [H]O[H]

The same reaction in each source database:
- Rhea: (+)-piperitol + reduced [NADPH--hemoprotein reductase] + O2 = (+)-sesamin + oxidized [NADPH--hemoprotein reductase] + 2 H2O + H(+)

Names: (+)-piperitol/(+)-sesamin synthase
EC numbers: 1.14.19.74 ((+)-piperitol/(+)-sesamin synthase)
Source identifiers: Rhea 56780
MetaNetX MNXR170788
